(1S,3S,6S,7S,8R)-7-hydroxy-6-[(4-methoxyphenyl)methyl]-3-(methylamino)-5-azatricyclo[6.3.1.0(1,5)]dodecan-9-one + NADPH + H(+) = (1S,3S,6S,7S,8S,9S)-6-[(4-methoxyphenyl)methyl]-3-(methylamino)-5-azatricyclo[6.3.1.0(1,5)]dodecane-7,9-diol + NADP(+)
Rhea reaction RHEA:83611

Left side:
- (1S,3S,6S,7S,8R)-7-hydroxy-6-[(4-methoxyphenyl)methyl]-3-(methylamino)-5-azatricyclo[6.3.1.0(1,5)]dodecan-9-one [(1S,3S,6S,7S,8R)-7-hydroxy-6-[(4-methoxyphenyl)methyl]-3-(methylamino)-5-azatricyclo[6.3.1.01,5]dodecan-9-one(1+)]: CHEBI:233181; formula C20H29N2O3, charge 1; SMILES C[NH2+][C@@H]1CN2[C@@H](Cc3ccc(OC)cc3)[C@@H](O)[C@H]3C[C@@]2(CCC3=O)C1
- NADPH [NADPH(4−)]: CHEBI:57783; formula C21H26N7O17P3, charge -4; SMILES NC(=O)C1=CN([C@@H]2O[C@H](COP(=O)([O-])OP(=O)([O-])OC[C@H]3O[C@@H](n4cnc5c(N)ncnc54)[C@H](OP(=O)([O-])[O-])[C@@H]3O)[C@@H](O)[C@H]2O)C=CC1
- H(+) [hydron]: CHEBI:15378; formula H, charge 1; SMILES [H+]
Right side:
- (1S,3S,6S,7S,8S,9S)-6-[(4-methoxyphenyl)methyl]-3-(methylamino)-5-azatricyclo[6.3.1.0(1,5)]dodecane-7,9-diol [(1S,3S,6S,7S,8S,9S)-6-[(4-methoxyphenyl)methyl]-3-(methylamino)-5-azatricyclo[6.3.1.01,5]dodecane-7,9-diol(1+)]: CHEBI:233182; formula C20H31N2O3, charge 1; SMILES C[NH2+][C@@H]1CN2[C@@H](Cc3ccc(OC)cc3)[C@@H](O)[C@H]3C[C@@]2(CC[C@@H]3O)C1
- NADP(+) [NADP(3−)]: CHEBI:58349; formula C21H25N7O17P3, charge -3; SMILES NC(=O)c1ccc[n+]([C@@H]2O[C@H](COP(=O)([O-])OP(=O)([O-])OC[C@H]3O[C@@H](n4cnc5c(N)ncnc54)[C@H](OP(=O)([O-])[O-])[C@@H]3O)[C@@H](O)[C@H]2O)c1
Reaction SMILES (left to right): [H][C@]12C[C@@]3(CCC1=O)C[C@H]([NH2+]C)CN3[C@@H](CC1=CC=C(OC)C=C1)[C@H]2O.NC(=O)C1=CN([C@@H]2O[C@H](COP(=O)([O-])OP(=O)([O-])OC[C@H]3O[C@@H](N4C=NC5=C4N=CN=C5N)[C@H](OP(=O)([O-])[O-])[C@@H]3O)[C@@H](O)[C@H]2O)C=CC1.[H+]>>[H][C@]12C[C@@]3(CC[C@@H]1O)C[C@H]([NH2+]C)CN3[C@@H](CC1=CC=C(OC)C=C1)[C@H]2O.NC(=O)C1=CC=C[N+]([C@@H]2O[C@H](COP(=O)([O-])OP(=O)([O-])OC[C@H]3O[C@@H](N4C=NC5=C4N=CN=C5N)[C@H](OP(=O)([O-])[O-])[C@@H]3O)[C@@H](O)[C@H]2O)=C1
Status: approved, chemically balanced.

Enzymes curated in Swiss-Prot (1 proteins, 1 organisms):
- Cladobotryum sp: FrzI, Short-chain dehydrogenase/reductase FrzI (A0A7T8F1N2; physiological direction left-to-right; experimental; PMID:33372776)

Literature: PMID:33372776
